Participants:
- tetradecan-1-ol: CHEBI:77417; formula C14H30O, charge 0; SMILES CCCCCCCCCCCCCCO
- 1-hexadecanoylglycerone 3-phosphate [1-palmitoylglycerone 3-phosphate(2−)]: CHEBI:58303; formula C19H35O7P, charge -2; SMILES CCCCCCCCCCCCCCCC(=O)OCC(=O)COP(=O)([O-])[O-]
- 1-O-tetradecylglycerone 3-phosphate [1-tetradecylglycerone 3-phosphate(2−)]: CHEBI:77467; formula C17H33O6P, charge -2; SMILES CCCCCCCCCCCCCCOCC(=O)COP(=O)([O-])[O-]
- hexadecanoate: CHEBI:7896; formula C16H31O2, charge -1; SMILES CCCCCCCCCCCCCCCC(=O)[O-]
- H(+) [hydron]: CHEBI:15378; formula H, charge 1; SMILES [H+]
Reaction SMILES (left to right): CCCCCCCCCCCCCCO.CCCCCCCCCCCCCCCC(=O)OCC(=O)COP(=O)([O-])[O-]>>CCCCCCCCCCCCCCOCC(=O)COP(=O)([O-])[O-].CCCCCCCCCCCCCCCC(=O)[O-].[H+]
Status: approved, chemically balanced.

Literature: PMID:7030211

These participants make up RHEA:40687: tetradecan-1-ol + 1-hexadecanoylglycerone 3-phosphate = 1-O-tetradecylglycerone 3-phosphate + hexadecanoate + H(+)
